Target: hsa-miR-758-5p
Organism: Homo sapiens
Identifier: MIMAT0022929

Regulation collected from pathway and interaction resources:
1. HNF4A (Hepatocyte nuclear factor 4-alpha) induces transcription of hsa-miR-758-5p [TransmiR; PMID 23775631]